Curated chemical-gene interactions, Comparative Toxicogenomics Database
Organism: Rattus norvegicus

Interactions in context:
- NQO1 protein results in increased chemical synthesis of the compound (PMID 24300172)

Effects on cell and tissue processes:
- the compound results in increased apoptotic DNA fragmentation, in Liver, Cell Line (PMID 24300172)
- the compound results in increased apoptotic process, in Liver, Cell Line (PMID 24300172)

Compound: dihydrosanguinarine (MeSH C501843)
